Kinetic measurements of one enzymatic reaction
Homo sapiens: alcohol sulfotransferase (EC 2.8.2.2), SULT2A1 (Q06520). Source: 24-hydroxycholesterol sulfation by human cytosolic sulfotransferases: formation of monosulfates and disulfates, molecular modeling, sulfatase sensitivity, and inhibition of liver x receptor activation (PMID 19589875).
  forward direction; recombinant; pH 7.4, 37 °C; Km((24S)-Hydroxycholesterol 3-sulfate) 4e-06 M, concentration(3'-Phosphoadenylyl sulfate) 1e-05 M, concentration((24S)-Hydroxycholesterol 3-sulfate) 0 to 1e-05 M, Vmax 7533 mol s^-1 mol^-1, kcat 1.883 s^-1

Reaction: 3'-Phosphoadenylyl sulfate + (24S)-Hydroxycholesterol 3-sulfate <-> H+ + Adenosine 3',5'-bisphosphate + (24S)-Hydroxycholesterol 3,24-disulfate (SABIO-RK)